MNXR95767: Allantoate amidinohydrolase reversible

Reaction: urea (MNXM117) + (S)-ureidoglycolate (MNXM733673) = allantoate (MNXM584) + H2O (WATER)
Mass and charge balanced.
Compounds:
- urea (MNXM117; chebi:16199), CH4N2O, charge 0, SMILES [H]N([H])C(=O)N([H])[H]
- (S)-ureidoglycolate (MNXM733673; chebi:57296), C3H5N2O4, charge -1, SMILES NC(=O)N[C@@H](O)C(=O)[O-]
- allantoate (MNXM584; chebi:17536), C4H7N4O4, charge -1, SMILES NC(=O)NC(NC(N)=O)C(=O)[O-]
- H2O (WATER; mnx:WATER), H2O, charge 0, SMILES [H]O[H]
EC numbers: 3.5.3.4 (allantoicase)

The same reaction in each source database:
- BiGG ALLTAHr (Allantoate amidinohydrolase reversible): (-)-Ureidoglycolate + Urea CH4N2O = Allantoate + H2O H2O
- BiGG ATAH (Allantoate amidinohydrolase): Urea CH4N2O + (-)-Ureidoglycolate = H2O H2O + H+ + Allantoate
- BiGG ATAH_1 (ATAH 1): (-)-Ureidoglycolate + Urea CH4N2O = Allantoate + H+ + H2O H2O
- KEGG R02422 (allantoate amidinohydrolase): Allantoate + H2O <=> (S)-Ureidoglycolate + Urea
- MetaCyc ALLANTOICASE-RXN: H2O + allantoate => (S)-ureidoglycolate + urea
- Rhea 11016: allantoate + H2O = (S)-ureidoglycolate + urea
- SABIO-RK 219: H2O + Allantoate = Urea + (-)-Ureidoglycolate
- ModelSEED rxn01746 (Allantoate amidinohydrolase; Allantoate amidohydrolase; Allantoate aminohydrolase, reversible; Allantoicase; Allantoine amidinohydrolase; R02422; allantoate amidinohydrolase): H2O + Allantoate = Urea + Ureidoglycolate
- ModelSEED rxn30606 (ALLANTOICASE-RXN; Allantoate amidinohydrolase; Allantoate amidohydrolase; Allantoate aminohydrolase, reversible; Allantoicase; Allantoine amidinohydrolase; allantoate amidinohydrolase; reac_173): H2O + Allantoate = Urea + Ureidoglycolate
- ModelSEED rxn35433 (allantoate amidinohydrolase; Allantoate amidinohydrolase; Allantoate amidohydrolase; Allantoate aminohydrolase, reversible; Allantoicase; Allantoine amidinohydrolase; R_ATAH): H2O + Allantoate = Urea + Ureidoglycolate
- VMH ALLTAH: Water + allantoate => Urea + (-)-Ureidoglycolate
- VMH HMR_6601: Water + allantoate => Urea + (S)-Ureidoglycolic acid
